Regulator: PMCH
Type: protein
Organism: Homo sapiens
Identifier: P20382
Protein name: Pro-MCH

Targets:
1. PMCH up-regulates MCHR1 by binding. PMID 10421367
2. PMCH up-regulates MCHR2 by binding. PMID 10471841